# Chloride channel protein ClC-Ka (CLCNKA, UniProt P51800)

Organism: Homo sapiens

## Function
Voltage-gated chloride channel. Chloride channels have several functions including the regulation of cell volume; membrane potential stabilization, signal transduction and transepithelial transport. May be important in urinary concentrating mechanisms

## Transport
Chloride ion: Cytosol => Extracellular Space; transporter in Cell Membrane